Pathway: coenzyme A biosynthesis
Organism: Schizosaccharomyces pombe (strain 972 / ATCC 24843) (Fission yeast)

Class: Cofactor biosynthesis

Sub-pathway: CoA from (R)-pantothenate
Step 1 of 5: Pantothenate kinase, gene SPBC4B4.01c, UniProt O74962, EC 2.7.1.33
  (R)-pantothenate + ATP = (R)-4'-phosphopantothenate + ADP + H(+) [RHEA:16373]
  Regulation: Regulated by feedback inhibition by malonyl-CoA.
  Location: Cytoplasm. Nucleus
